MNXR163615: GDP-D-mannose:phosphatidyl-myo-inositol-monomannoside 6-alpha-D-mannosyltransferase

Reaction: Phosphatidyl-myo-inositol dimannoside + GDP = Phosphatidyl-myo-inositol monomannoside + GDP-D-mannose
Not balanced or not checked.
EC numbers: 2.4.1.346 (phosphatidyl-myo-inositol dimannoside synthase)

The same reaction in each source database:
- KEGG R12040 (GDP-D-mannose:phosphatidyl-myo-inositol-monomannoside 6-alpha-D-mannosyltransferase): GDP-D-mannose + Phosphatidyl-myo-inositol monomannoside <=> GDP + Phosphatidyl-myo-inositol dimannoside
